MNXR166945: reaction in the MetaNetX namespace

Reaction: a 1,2-diacyl-sn-glycero-3-phospho-(1'-sn-glycerol) + ATP = H(+) + ADP + a 1,2-diacyl-sn-glycero-3-phospho-(1'-sn-glycero-3'-phosphate)
Mass and charge balanced.
Compounds:
- a 1,2-diacyl-sn-glycero-3-phospho-(1'-sn-glycerol) (MNXM1364377; chebi:64716), C8H12O10P*2, charge -1, SMILES [*]C(=O)OC[C@H](COP(=O)([O-])OC[C@@H](O)CO)OC([*])=O
- ATP (MNXM3; chebi:30616), C10H12N5O13P3, charge -4, SMILES NC1=NC=NC2=C1N=CN2[C@@H]1O[C@H](COP(=O)([O-])OP(=O)([O-])OP(=O)([O-])[O-])[C@@H](O)[C@H]1O
- H(+) (MNXM1; mnx:PROTON), H, charge 1, SMILES [H+]
- ADP (MNXM40333; chebi:456216), C10H12N5O10P2, charge -3, SMILES NC1=NC=NC2=C1N=CN2[C@@H]1O[C@H](COP(=O)([O-])OP(=O)([O-])[O-])[C@@H](O)[C@H]1O
- a 1,2-diacyl-sn-glycero-3-phospho-(1'-sn-glycero-3'-phosphate) (MNXM740941; chebi:60110), C8H11O13P2*2, charge -3, SMILES [*]C(=O)OC[C@H](COP(=O)([O-])OC[C@@H](O)COP(=O)([O-])[O-])OC([*])=O

The same reaction in each source database:
- Rhea 34079: a 1,2-diacyl-sn-glycero-3-phospho-(1'-sn-glycero-3'-phosphate) + ADP + H(+) = a 1,2-diacyl-sn-glycero-3-phospho-(1'-sn-glycerol) + ATP
